MNXR129464: amidase

Reaction: Valerylhydroxamic acid (MNXM169406) + NH4(+) (MNXM729302) = H(+) (MNXM1) + pentanamide (MNXM4081) + hydroxylamine (MNXM730229)
Mass and charge balanced.
Compounds:
- Valerylhydroxamic acid (MNXM169406; sabiorkM:24972), C5H11NO2, charge 0, SMILES CCCCC(O)=NO
- NH4(+) (MNXM729302; chebi:28938), H4N, charge 1, SMILES [H][N+]([H])([H])[H]
- H(+) (MNXM1; mnx:PROTON), H, charge 1, SMILES [H+]
- pentanamide (MNXM4081; chebi:16459), C5H11NO, charge 0, SMILES CCCCC(N)=O
- hydroxylamine (MNXM730229; chebi:15429), H3NO, charge 0, SMILES [H]ON([H])[H]
EC numbers: 3.5.1.4 (amidase)

The same reaction in each source database:
- SABIO-RK 10128: Hydroxylamine + Pentanamide = NH3 + Valerylhydroxamic acid
